Pathway figure: Complete E
Paper: A Pair of Promiscuous Surrogates for N-acetyl-L-glutamate Synthase, the Initial Enzyme of Bacterial Arginine Biosynthesis. Carley Z. Reid, et al. Biochemistry. 2025 Jul 01;64(13). PMC12556938, F1

Caption: The complete E. coli arginine biosynthetic pathway. All conditionally essential enzymes in the pathway are denoted with a star.17 The reaction under investigation in this study is colored red
